Pathway figure: Diagrammatic representation of constitutively activated TGF-Beta-signaling-mediated tissue fibrosis
Paper: Endothelial cell-specific activation of transforming growth factor-β signaling in mice induces cutaneous, visceral, and microvascular fibrosis. Peter J Wermuth, et al. Lab Invest. 2017 Jul;97(7):806-818. PMC6530474, Figure 10
Automatic matches of the figure's words to Homo sapiens gene names (unchecked): TGFBR1, ACTA2, TGFBR2, SNAI2, TWIST1, FN1

Caption: Diagrammatic representation of constitutively activated TGF-β-signaling-mediated tissue fibrosis. Schematic diagram representing signaling pathway initiated by constitutive activation of signaling through the TBRI. The constitutively active TBRI mediates the phosphorylation of Smad2/3 that along with Smad4 then translocates to the nucleus where it binds to gene promoters and mediates the increased expression of TGF-β-regulated transcription factors such as Snai1, Snai2 and Twist as well as the TGF-β receptors I and II. This induces an autocrine loop resulting in increased TGF-β expression and signaling. One consequence of this is the induction of endothelial-to-mesenchymal transition (EndoMT), resulting in increased numbers of activated myofibroblasts. Activated myofibroblasts are responsible for increased expression and production of the fibrillar type I and III collagens and other extracellular matrix components such as Fn-1 and Fn-Eda that contribute to progressive tissue fibrosis.
